Causal activity model. Organism: Homo sapiens.

1. receptor ligand activity, enabled by APOA1 [direct assay: PMID 27477018]
   input: TREM2 [PMID 27477018]
   occurs in: extracellular region [PMID 22664934]
   part of: cellular response to lipoprotein particle stimulus [PMID 27477018]
   directly positively regulates (+) step 2 (TREM2 transmembrane signaling receptor activity) [direct assay: PMID 27477018]

2. transmembrane signaling receptor activity, enabled by TREM2 [direct assay: PMID 30333625]
   input: TYROBP [PMID 29518356]
   occurs in: plasma membrane (part of microglial cell) [PMID 27477018]
   part of: cellular response to lipoprotein particle stimulus [PMID 27477018]
   directly positively regulates (+) step 3 (TYROBP protein-macromolecule adaptor activity) [direct assay: PMID 29518356]

3. protein-macromolecule adaptor activity, enabled by TYROBP [direct assay: PMID 23459077]
   input: SYK [PMID 23459077]
   occurs in: plasma membrane (part of microglial cell) [PMID 23459077]
   part of: cellular response to amyloid-beta [PMID 23459077]
   directly positively regulates (+) step 4 (SYK protein tyrosine kinase activity) [direct assay: PMID 23459077]

4. protein tyrosine kinase activity, enabled by SYK [sequence similarity: GO_REF:0000024]
   occurs in: cytoplasm (part of microglial cell) [GO_REF:0000024]
   part of: cellular response to amyloid-beta [PMID 29518356]

Gene products: APOA1, SYK, TREM2, TYROBP

Model: TREM2 activated by APOA1. (Human)